L-glutamate degradation via mesaconate pathway in Haloarcula marismortui (strain ATCC 43049 / DSM 3752 / JCM 8966 / VKM B-1809) (Halobacterium marismortui)

Class: Amino-acid degradation

Sub-pathway: acetate and pyruvate from L-glutamate
Step 1 of 4: Glutamate mutase epsilon subunit, gene glmE (rrnAC0685), UniProt Q5V466, EC 5.4.99.1
  (2S,3S)-3-methyl-L-aspartate = L-glutamate [RHEA:12857]
  Cofactors: adenosylcob(III)alamin
  Function: Catalyzes the carbon skeleton rearrangement of L-glutamate to L-threo-3-methylaspartate ((2S,3S)-3-methylaspartate).
  Evidence for the pathway: by sequence model
Step 1 of 4: Glutamate mutase sigma subunit 1, gene glmS1 (rrnAC0684), UniProt Q5V467, EC 5.4.99.1
  (2S,3S)-3-methyl-L-aspartate = L-glutamate [RHEA:12857]
  Cofactors: adenosylcob(III)alamin
  Function: Catalyzes the carbon skeleton rearrangement of L-glutamate to L-threo-3-methylaspartate ((2S,3S)-3-methylaspartate).
  Evidence for the pathway: by sequence model
Step 1 of 4: Glutamate mutase sigma subunit 2, gene glmS2 (rrnAC0984), UniProt Q5V3F0, EC 5.4.99.1
  (2S,3S)-3-methyl-L-aspartate = L-glutamate [RHEA:12857]
  Cofactors: adenosylcob(III)alamin
  Function: Catalyzes the carbon skeleton rearrangement of L-glutamate to L-threo-3-methylaspartate ((2S,3S)-3-methylaspartate).
  Evidence for the pathway: by sequence model
Step 2 of 4: Methylaspartate ammonia-lyase, gene mal (rrnAC0687), UniProt Q5V465, EC 4.3.1.2
  (2S,3S)-3-methyl-L-aspartate = mesaconate + NH4(+) [RHEA:12829]
  Cofactors: Mg(2+)
  Function: Involved in the methylaspartate cycle. Catalyzes the formation of the alpha,beta-unsaturated bond by the reversible anti elimination of ammonia from L-threo-beta-methylaspartate (L-threo-(2S,3S)-3-methylaspartate) to give mesaconate (Probable).
